Organism: Homo sapiens
Modification: phosphorylation

Substrates and sites (the sources may list a subunit or partner of the modifying enzyme):
- ADRB2: Ser355 [PhosphoSite, phosphoELM]; Ser356 [PhosphoSite, phosphoELM]; Thr384 [HPRD, KEA, PhosphoSite, SIGNOR, phosphoELM; PMID 8662852, 96278816]; Thr393 [HPRD, KEA, PhosphoSite, SIGNOR, phosphoELM; PMID 8662852, 96278816]; Ser396 [HPRD, KEA, PhosphoSite, SIGNOR, phosphoELM; PMID 8662852, 96278816]; Ser401 [HPRD, KEA, PhosphoSite, SIGNOR, phosphoELM; PMID 8662852, 96278816]; Ser407 [HPRD, KEA, PhosphoNetworks, PhosphoSite, SIGNOR, phosphoELM; PMID 8662852, 96278816]; Ser411 [HPRD, KEA, PhosphoSite, RLIMS-P, SIGNOR, phosphoELM; PMID 8662852, 96278816, 9516468]
- ARRB1: Ser412 [REACH, dbPTM; PMID 21799898, 19413330, 19661922]
- BDKRB2: Ser366 [HPRD, KEA, PhosphoSite, SIGNOR, phosphoELM; PMID 11517230]; Ser373 [HPRD, KEA, PhosphoSite, SIGNOR, phosphoELM; PMID 11517230]; Ser375 [HPRD, KEA, PhosphoSite, SIGNOR, phosphoELM; PMID 11517230]
- CCR5: Ser336 [HPRD, PhosphoSite, phosphoELM]; Ser337 [HPRD, PhosphoSite, phosphoELM]; Ser342 [HPRD, PhosphoSite, phosphoELM]; Ser349 [HPRD, PhosphoSite, phosphoELM]
- CHRM2: Ser232 [PhosphoSite, phosphoELM]; Ser234 [PhosphoSite, phosphoELM]; Ser250 [PhosphoSite, phosphoELM]; Ser251 [PhosphoSite, phosphoELM]; Thr271 [PhosphoSite, phosphoELM]; Ser282 [PhosphoSite, phosphoELM]; Ser283 [PhosphoSite, phosphoELM]; Ser286 [PhosphoSite, phosphoELM]; Thr287 [PhosphoSite, phosphoELM]; Ser288 [PhosphoSite, phosphoELM]; Ser290 [PhosphoSite, phosphoELM]; Ser294 [PhosphoSite, phosphoELM]; Thr302 [PhosphoSite, phosphoELM]; Thr307 [PhosphoSite, phosphoELM]; Ser309 [PhosphoSite, phosphoELM]; Thr310 [PhosphoSite, phosphoELM]; Ser311 [PhosphoSite, phosphoELM]
- CXCR4: Ser339 [REACH, RLIMS-P, SIGNOR, Sparser; PMID 24632620]
- FZD6: Ser648 [PhosphoSite]
- [this protein]: Thr10 [PhosphoSite]; Ser484 [HPRD, KEA, PhosphoSite, SIGNOR, phosphoELM; PMID 18669648, 19651622, 20068231, 8144599, 8120045]; Thr485 [HPRD, KEA, PhosphoSite, RLIMS-P, SIGNOR, phosphoELM; PMID 18669648, 19651622, 8144599, 8120045]
- HDAC6: Ser22 [PhosphoSite, REACH, Sparser; PMID 31363957]
- MC4R: Thr312 [HPRD, PhosphoSite, phosphoELM]; Ser329 [HPRD, PhosphoSite, phosphoELM]; Ser330 [HPRD, PhosphoSite, phosphoELM]
- MSN: Thr66 [PhosphoSite, REACH, RLIMS-P, Sparser; PMID 24755472, 26226012]
- SNCA: Ser129 [HPRD, KEA, NCI-PID, PhosphoSite, REACH, SIGNOR, Sparser, phosphoELM; PMID 10617630, 10852916, 11813001, 16957079, 25915624, 26614013]
- SNCB: Ser118 [HPRD, KEA, PhosphoSite, SIGNOR; PMID 10852916]
- SNCG: Ser124 [HPRD, KEA, PhosphoSite, phosphoELM; PMID 10852916, 18669648]
- ST13: Ser346 [PhosphoSite, SIGNOR, dbPTM; PMID 21728385]
- TP53: Thr55 [HPRD, PhosphoSite, REACH, RLIMS-P, SIGNOR, Sparser, dbPTM, phosphoELM; PMID 15053879, 20124405, 24289924, 26029824, 26226012, 27326393, 28673515, 29556568, 34315458]

Enzyme: GRK5
Protein name: G protein-coupled receptor kinase 5